Pathway figure: DYSREGULATION OF mRNA TRANSLATION AND ENERGY METABOLISM IN CANCER
Paper: DYSREGULATION OF mRNA TRANSLATION AND ENERGY METABOLISM IN CANCER. Matthew Leibovitch, et al. Adv Biol Regul. 2018 Jan;67:30-39. PMC5993950, F2
Automatic matches of the figure's words to Homo sapiens gene names (unchecked): PTEN, PDK1, RHEB, ELF2, EIF4E, RPS6, EIF4B, EEF2

Caption: The mammalian/mechanistic target of rapamycin (mTOR) pathway emerged as a pivotal regulator of protein synthesis and energy metabolism. It is present in at least two functionally and structurally distinct complexes mTORC1 and mTORC2. mTORC1 integrates a number of signals via various upstream pathways. For instance, hormones and growth factors (e.g. insulin and IGFs) which activate receptor tyrosine kinases (e.g. insulin receptor) lead to activation of PI3K which via AKT inactivates TSC1/2 complex. TSC1/2 complex acts as a GAP (GTPase-activating protein) towards the Ras homologue enriched in brain (RHEB) GTPase, which converts RHEB-GTP to its inactive RHEB-GDP form thus preventing activation of mTORC1. In addition, nutrients and in particular amino acids activate mTORC1 via RAG GTPases, while the effects of oxygen tension and energy status in the cell on mTORC1 activity are mediated by REDD1 and AMPK, respectively. mTORC1 stimulates translation by modulating the activity of its downstream effectors including S6Ks, 4EBPs and eEF2K. mTOR simultaneously perturbs other metabolic processes including induction of lipogenesis and glycolysis, and suppression of autophagy. Increase in energy consumption under conditions wherein mTOR is activated is compensated by the perturbations in the translatome that allow selective increase in translation of the nuclear-encoded mRNAs that encode proteins that bolster mitochondrial number and functions. In addition to mTOR, a number of stress conditions including amino acid deprivation, ER stress, heme deficiency and viral infection translation is downregulated via eIF2α kinases which phosphorylate eIF2α and impedes the recycling of ternary complex. Emerging results suggest that the activity of AMPK, mTOR and/or eIF2α phosphorylation may be co-regulated. Abbreviations: PDK1, 3-phosphoinositide-dependent protein kinase-1, RAG, Ras-related GTP-binding protein, RPS6, ribosomal protein S6, PIP3, Phosphatidylinositol (3,4,5)-trisphosphate, PIP2, Phosphatidylinositol 4,5-bisphosphate, eIF, eukaryotic initiation factor, eEF, eukaryotic elongation factor.
